Regulon: CodY regulon
Organism: Streptococcus sanguinis SK36
Source: RegPrecise 3
Regulator type: Transcription factor
Regulation mode: repressor (activator)
Size: 43 genes in 21 operons
Method: comparative genomics reconstruction; positions are relative to the first gene's start codon
Biological process: Amino acid metabolism
Effector: Guanosine triphosphate; Branched-chain amino acids
Regulator family: CodY
Regulator locus tag: SSA_0566
Regulog: CodY - Streptococcaceae

Regulated operons:
- gapN. Site: AATTTTCAGAAAATT at -53 (score 5.8). Genes: gapN (SSA_0774): Non-phosphorylating glyceraldehyde-3-phosphate dehydrogenase (NADP) (EC 1.2.1.9).
- codY-pncA. Site: AATTTTCAGATAATT at -71 (score 5.6). Genes: codY (SSA_0566): Nutrient limitation global transcriptional regulator CodY, CodY family; pncA (SSA_0567): Nicotinamidase (EC 3.5.1.19).
- gdhA. Site: AATTTTTAGAAAATT at -182 (score 5.5). Genes: gdhA (SSA_0371): NADP-specific glutamate dehydrogenase (EC 1.4.1.4).
- ilvE. Site: AATTTTCTGAAAATT at -98 (score 5.8). Genes: ilvE (SSA_1225): Branched-chain amino acid aminotransferase (EC 2.6.1.42).
- ubiE. Site: AATTGTCTGAAAATA at -64 (score 5). Genes: ubiE (SSA_0321): SAM-dependent methyltransferase.
- thrC. Site: AATTTTCTGATAAAT at -57 (score 5.2). Genes: thrC (SSA_0095): Threonine synthase (EC 4.2.3.1).
- ilvB-ilvN-ilvC-ilvA. Site: AATTTTTAGAAAATT at -37 (score 5.5). Genes: ilvB (SSA_1970): Acetolactate synthase large subunit (EC 2.2.1.6); ilvN (SSA_1969): Acetolactate synthase small subunit (EC 2.2.1.6); ilvC (SSA_1968): Ketol-acid reductoisomerase (EC 1.1.1.86); ilvA (SSA_1967): Threonine dehydratase (EC 4.3.1.19).
- oppA2. Site: AATTATCAGAAAATT at -78 (score 5.6). Genes: oppA2 (SSA_2165): Oligopeptide ABC transporter, substrate-binding protein (TC 3.A.1.5.1).
- oppA2-oppB2-oppC2-oppD2-oppF2. Site: AATATTCTGAAAATT at -87 (score 5.6). Genes: oppA2 (SSA_1948): Oligopeptide ABC transporter, substrate-binding protein (TC 3.A.1.5.1); oppB2 (SSA_1947): Oligopeptide ABC transporter, permease protein 1 (TC 3.A.1.5.1); oppC2 (SSA_1946): Oligopeptide ABC transporter, permease protein 2 (TC 3.A.1.5.1); oppD2 (SSA_1945): Oligopeptide ABC transporter, ATP-binding protein 1 (TC 3.A.1.5.1); oppF2 (SSA_1944): Oligopeptide ABC transporter, ATP-binding protein 2 (TC 3.A.1.5.1).
- asd-dapA. Site: AATTTTTTGAAAATT at -30 (score 5.5). Genes: asd (SSA_1194): Aspartate-semialdehyde dehydrogenase (EC 1.2.1.11); dapA (SSA_1193): Dihydrodipicolinate synthase (EC 4.2.1.52).
- ilvD. Site: AATCTTCTGAAAATT at -78 (score 5.3). Genes: ilvD (SSA_2286): Dihydroxy-acid dehydratase (EC 4.2.1.9).
- pepF. Site: AATTTCCAGAAAATG at 22 (score 4.5). Genes: pepF (SSA_2051): Oligoendopeptidase F.
- dagA. Site: AATTTTCATAAAATA at -290 (score 4.7). Genes: dagA (SSA_0363): Sodium/glycine symporter.
- yfjA. Site: TATATTGAGAAAATT at -87 (score 4.5). Genes: yfjA (SSA_0983): Conserved hypothetical protein.
- efeO-efeB-efeU-tatC-tatA. Site: AATTGTCAGACAATT at -92 (score 5.1). Genes: efeO (SSA_1129): Ferrous iron transport periplasmic protein EfeO, contains peptidase-M75 domain and (frequently) cupredoxin-like domain; efeB (SSA_1130): Ferrous iron transport peroxidase EfeB; efeU (SSA_1131): Ferrous iron transport permease EfeU; tatC (SSA_1132): Twin-arginine translocation protein TatC; tatA (SSA_1133): Twin-arginine translocation protein TatA.
- scpC. Site: AATTGTCAGAAAATT at -56 (score 5.4). Genes: scpC (SSA_1882): Serine endopeptidase ScpC (EC 3.4.21.-).
- acuB. Site: ATTTTTCTAAATTTT at -112 (score 4.6). Genes: acuB (SSA_1724): Acetoin utilization protein AcuB.
- ymdE. Site: AAAATTCAGAAAATT at -42 (score 5.3). Genes: ymdE (SSA_0593): Conserved hypothetical protein.
- livK-livH-livM-livG-livF. Site: AATTGTCAGATAATT at -65 (score 5.2). Genes: livK (SSA_1729): Branched-chain amino acids ABC transporter, substrate-binding protein (TC 3.A.1.4.1); livH (SSA_1728): Branched-chain amino acids ABC transporter, permease protein 1 (TC 3.A.1.4.1); livM (SSA_1727): Branched-chain amino acids ABC transporter, permease protein 2 (TC 3.A.1.4.1); livG (SSA_1726): Branched-chain amino acids ABC transporter, ATP-binding protein 1 (TC 3.A.1.4.1); livF (SSA_1725): Branched-chain amino acids ABC transporter, ATP-binding protein 2 (TC 3.A.1.4.1).
- thrA. Site: AATTTTCAGAATTTT at -47 (score 5.3). Genes: thrA (SSA_1943): Aspartokinase (EC 2.7.2.4).
- leuA-leuB-ygaE-leuC-leuD-yfjA. Site: AATTTTCAGAAAATA at -269 (score 5.3). Genes: leuA (SSA_0975): 2-isopropylmalate synthase (EC 2.3.3.13); leuB (SSA_0977): 3-isopropylmalate dehydrogenase (EC 1.1.1.85); ygaE (SSA_0978): Predicted transmembrane protein; leuC (SSA_0980): 3-isopropylmalate dehydratase large subunit (EC 4.2.1.33); leuD (SSA_0981): 3-isopropylmalate dehydratase small subunit (EC 4.2.1.33); yfjA (SSA_0983): Conserved hypothetical protein.
